Caption: Main interaction sites of anticancer metal complexes with cellular redox and oxidative stress pathways. Several metal compounds produce directly reactive oxygen species (ROS) and activate several ROS-dependent signaling and protection pathways (e.g., mediated by stress responsive transcription factors Nrf2, NF-κB, and AP-1). Sustained stress can induce apoptosis, for example, via the intrinsic mitochondrial pathway resulting in caspase-mediated cell death. Beside ROS-induced DNA damage, lipid peroxidation and protein oxidation also direct interactions with redox-regulatory mechanisms can disturb cellular redox homeostasis. Examples are the interaction of metal complexes with the thioredoxin (Trx) and glutathione (GSH) systems in the cytosol as well as in other cellular compartments such as mitochondria and endoplasmic reticulum (ER). Further, direct DNA damage by metal complexes and induction of ER stress due to accumulation of misfolded proteins can again lead to apoptosis (e.g., mediated by the transcription factors p53 and CHOP, respectively, as well as Ca2+ release after ER stress) and/or p53-mediated cell cycle arrests. In general, the different pathways are highly cross-linked and metal compounds target different sites. Metal complexes are indicated in bold face; cellular compartments in italic face; TrxR, thioredoxin reductase; TPx, thioredoxin peroxidases; GPx, glutathione peroxidases; GR, glutathione reductase; SOD, superoxide dismutase.
Paper: Anticancer Activity of Metal Complexes: Involvement of Redox Processes. Ute Jungwirth, et al. Antioxid Redox Signal. ;15(4):1085-1127. PMC3371750, F2
Pathway figure: Main interaction sites of anticancer metal complexes with cellular redox and oxidative stress pathways
